microRNA: mmu-miR-463-3p
Species: Mus musculus
Database: miRTarBase
Content: experimentally tested microRNA to target interactions; genes are those of the organism named

Weak evidence from HITS-CLIP, PMID 19536157 (1):
- Nudcd3 (NudC domain containing 3)

Weak evidence from HITS-CLIP, PMID 21258322 (1):
Clic4

Weak evidence from HITS-CLIP, PMID 23142080 (3):
- Ms4a6b (membrane-spanning 4-domains, subfamily A, member 6B)
- Pdc (phosducin)
- Ubr4 (ubiquitin protein ligase E3 component n-recognin 4)

Weak evidence from HITS-CLIP, PMID 23597149 (8):
- Mup10 (major urinary protein 10)
- Mup11 (major urinary protein 11)
- Mup12 (major urinary protein 12)
- Mup14 (major urinary protein 14)
- Mup15 (major urinary protein 15)
- Mup17 (major urinary protein 17)
- Mup19 (major urinary protein 19)
- Zcchc9 (zinc finger, CCHC domain containing 9)

Weak evidence from HITS-CLIP, PMID 25083871 (1):
- Braf (B-Raf proto-oncogene, serine/threonine kinase)
